One subsystem of Nogales2020 - Genome-scale metabolic network of Pseudomonas putida (iJN1462) (BioModels BIOMD0000001093), a genome-scale metabolic model of Pseudomonas putida: 4 reactions and 5 genes.
The model assigns no subsystems; reactions are grouped by the KEGG pathway of their KEGG reaction, so a group may be only a fragment of its pathway.

reaction | equation | compartment | EC | gene rule | PMID
FMN reductase | FMN + H+ + NADPH ⇌ Reduced FMN + NADP+ | cytosol | 1.5.1.38, 1.5.1.39, 1.5.1.- | fpr-I | -
FMN reductase | FMN + H+ + NADH → Reduced FMN + NAD+ | cytosol | 1.5.1.41, 1.5.1.42, 1.5.1.36, 1.5.1.39, 1.5.1.- | fpr-II or msuE | -
FMN reductase | FMN + H+ + NADPH → Reduced FMN + NADP+ | cytosol | 1.5.1.38, 1.5.1.39, 1.5.1.- | ssuE or fpr-I or fpr-II | -
Hexokinase (D-glucose:ATP) | ATP + D-Glucose → ADP + D-Glucose 6-phosphate + H+ | cytosol | 2.7.1.1, 2.7.1.2 | glk | -

Subsystem: Butirosin and neomycin biosynthesis